FOXG1
Type: protein
Organism: Homo sapiens
Identifier: P55316
Protein name: Forkhead box protein G1

Curated causal relations that act on it:
KDM5B (Lysine-specific demethylase 5B) up-regulates the activity of FOXG1 by binding.
  Evidence (PMID 12657635; Homo sapiens, HEK-293 cell): Human PLU-1 Has transcriptional repression properties and interacts with the developmental transcription factors BF-1 and PAX9. In a reporter assay system, PLU-1 has potent transcriptional repression activity. BF-1 and PAX9 also represses transcription in the same assay, but co-expression of PLU-1 with BF-1 or PAX9 significantly enhances this repression

CSNK1A1 (Casein kinase I isoform alpha) up-regulates FOXG1 by phosphorylation at Ser19 (MIPKSSFsINSLVPE).
  Evidence (PMID 17435750; Homo sapiens, neuron, brain): Cki phosphorylation of ser 19 of foxg1 promotes nuclear import